Organism: Pseudomonas aeruginosa PAO1
Source: Abasy Atlas

Targets (21):
- foxI (PA2468), ECF sigma factor FoxI: strong evidence
- PA3973, transcriptional regulator: strong evidence
- PA4357, hypothetical protein: strong evidence
- greB (PA2859), transcription elongation factor GreB: strong evidence
- mexG (PA4205), hypothetical protein: strong evidence
- PA4896, RNA polymerase sigma factor: strong evidence
- PA0149, ECF subfamily sigma-70 factor: strong evidence
- PA3899, RNA polymerase sigma factor: strong evidence
- alc (PA1515), allantoicase: strong evidence
- opmD (PA4208), hypothetical protein: strong evidence
- maeA (PA3471), malate dehydrogenase: strong evidence
- asd (PA3117), aspartate-semialdehyde dehydrogenase: strong evidence
- PA0472, RNA polymerase sigma factor: strong evidence
- femI (PA1912), ECF sigma factor FemI: strong evidence
- mexH (PA4206), resistance-nodulation-cell division (RND) efflux membrane fusion protein: strong evidence
- mexI (PA4207), resistance-nodulation-cell division (RND) efflux transporter: strong evidence
- PA4320, hypothetical protein: strong evidence
- speH (PA4773), hypothetical protein: strong evidence
- PA0839, transcriptional regulator: strong evidence
- PA4312, hypothetical protein: strong evidence
- qscR (PA1898), quorum-sensing control repressor: strong evidence

Regulon: vqsR regulon
Regulator gene: PA2591, transcriptional regulator
